Pathway figure: Quantifying the interaction between K230 and T234 in the transition state of Bacillus stearothermophilus tyrosyl-tRNA synthetase
Paper: Methods for Kinetic and Thermodynamic Analysis of Aminoacyl-tRNA Synthetases. Christopher S. Francklyn, et al. Methods. ;44(2):100-118. PMC2288706, F10

Caption: Quantifying the interaction between K230 and T234 in the transition state of Bacillus stearothermophilus tyrosyl-tRNA synthetase. The double mutant free energy cycle shown is used to determine the standard free energy of interaction (ΔΔGoint) for the interaction between the K230 and T234 side chains in the E•[Tyr~ATP]‡ transition state of Bacillus stearothermophilus tyrosyl-tRNA synthetase. Standard free energies for each variant are calculated using . Standard free energies corresponding to the addition of each side chain (ΔGa through ΔGd) are calculated by subtracting the standard free energies of each variant. For example, to calculate ΔGa, the standard free energy of the K230A/T234A variant is subtracted from that of the K230/T234A variant (ΔGoa = ΔGoK230/T234A − ΔGoK233A/T234A). The standard free energy of interaction is calculated by subtracting ΔGoa from ΔGod (ΔΔGoint = ΔGod − ΔGoa). Since free energy is a state function, the standard free energy of interaction can also be calculated by subtracting ΔGob from ΔGoc (ΔΔGoint = ΔGoc − ΔGob). Analogous double mutant free energy cycles can be used to calculate the free energy of interaction of the K230 and T234 side chains for each step along the reaction pathway. Rate and kinetic constants used to calculate the standard free energies of each variant are taken from [].
